Compound: Hydroquinone
KEGG compound C00530
Also called: p-Benzenediol; 1,4-Benzenediol; 1,4-Dihydroxybenzene; Benzene-1,4-diol; Quinol; 4-Hydroxyphenol

[Properties]
Formula: C6H6O2
Exact mass: 110.0368
Mol weight: 110.11

[Reactions]
4-Hydroxybenzoate + Oxygen + NADH + H+ <=> Hydroquinone + CO2 + NAD+ + H2O (R01297, EC 1.14.13.64)
4-Hydroxybenzoate + Oxygen + NADPH + H+ <=> Hydroquinone + CO2 + NADP+ + H2O (R01299, EC 1.14.13.64)
2 Hydroquinone + Oxygen <=> 2 p-Benzoquinone + 2 H2O (R02363, EC 1.14.18.1)
2,5-Dihydroxybenzoate <=> Hydroquinone + CO2 (R02489, EC 4.1.1.62)
Arbutin 6-phosphate + H2O <=> Hydroquinone + beta-D-Glucose 6-phosphate (R05133, EC 3.2.1.86)
p-Benzoquinone + NADPH + H+ <=> Hydroquinone + NADP+ (R05244, EC 1.6.5.6)
Hydroquinone + Oxygen <=> cis,cis-4-Hydroxymuconic semialdehyde (R05246, EC 1.13.11.66)
Hydrochloric acid + Hydroquinone + Glutathione disulfide <=> Chlorohydroquinone + 2 Glutathione (R05267, EC 2.5.1.-)
Hydroquinone + Nitrite + 7 H+ + 6 e- <=> 4-Hydroxyaniline + 3 H2O (R05482)
UDP-glucose + Hydroquinone <=> UDP + Arbutin (R05769, EC 2.4.1.218)
Hydroquinone + NADPH + H+ + Oxygen <=> Benzene-1,2,4-triol + NADP+ + H2O (R06851, EC 1.14.13.-)
4-Hydroxyphenyl acetate + H2O <=> Hydroquinone + Acetate (R06893, EC 3.1.1.2)
4-Hydroxyphenyl-4-hydroxybenzoate + H2O <=> 4-Hydroxybenzoate + Hydroquinone (R09105, EC 3.1.1.-)
2-(Glutathione-S-yl)-hydroquinone + Glutathione <=> Glutathione disulfide + Hydroquinone (R11659, EC 1.8.5.7)
Hydrogen sulfide + Protein dithiol + 2 p-Benzoquinone <=> Protein-trisulfide + 2 Hydroquinone (R13227, EC 1.8.5.10)
p-Benzoquinone + Selenite + H2O + 2 H+ <=> Hydroquinone + Selenate (R13388, EC 1.97.1.14)

[Pathways]
Tyrosine metabolism (map00350)
Chlorocyclohexane and chlorobenzene degradation (map00361)
Benzoate degradation (map00362)
Bisphenol degradation (map00363)
Aminobenzoate degradation (map00627)
Metabolic pathways (map01100)
Microbial metabolism in diverse environments (map01120)
Chemical carcinogenesis - reactive oxygen species (map05208)

[Networks]
CYP-mediated ROS formation (cancer) (nt06251)

[Classification]
Dietary phytochemicals [br08012.html] > Other phytochemicals

[Comment]
Same as: D00073

[Cross-references]
CAS: 123-31-9
PubChem: 3812
ChEBI: 17594
KNApSAcK: C00002656
PDB-CCD: HQE[PDBj]
J-GLOBAL: J2.929G
